Haecon_GEMv05: Bile acid biosynthesis
Organism: Haemonchus contortus
141 reactions and 44 genes.

1. 7alpha-Hydroxy-5beta-cholestan-3-one:NADP+ delta4-oxidoreductase, EC 1.3.1.3, 1.3.99.6
   7alpha,12alpha-dihydroxycholest-4-en-3-one + H+ + NADPH → 7alpha,12alpha-dihydroxy-5beta-cholestan-3-one + NADP+  (cytosol)
   Genes: V3C99_000626 or V3C99_006736 or V3C99_007720
   Evidence: PMID 7508385

2. 3alpha,7alpha,12alpha-trihydroxy-5beta-cholestan-26-oyl-CoA 25-epimerase, EC 5.1.99.4
   25(R)THCA-CoA → 25(S)THCA-CoA  (peroxisome)
   Genes: V3C99_007607
   Evidence: PMID 11864182, 11060344, 10709654

3. MAR01638, EC 1.3.3.6, 1.17.99.-
   25(S)THCA-CoA + FADH2 + O2 → 3alpha,7alpha,12alpha-trihydroxy-5beta-cholest-24-enoyl-CoA + FAD + 2 H2O  (peroxisome)
   Genes: V3C99_004769
   Evidence: PMID 11356170, 8943006

4. 3alpha,7alpha,12alpha-trihydroxy-5beta-cholanoyl-CoA:propanoyl-CoA C-acyltransferase, EC 2.3.1.176, 2.3.1.16
   3alpha,7alpha,12alpha-trihydroxy-5beta-24-oxocholestanoyl-CoA + CoA → choloyl-CoA + propanoyl-CoA  (peroxisome)
   Genes: V3C99_013429 or V3C99_015297
   Evidence: PMID 1121274, 11356164, 6378901

5. choloyl-CoA hydrolase, EC 3.1.2.27
   choloyl-CoA + H2O → cholate + CoA + H+  (peroxisome)
   Genes: V3C99_013654 or V3C99_015552
   Evidence: PMID 11454857, 10944470, 10817395, 11673457

6. Choloyl-CoA:glycine N-choloyltransferase, EC 2.3.1.65
   choloyl-CoA + taurine → CoA + taurocholate  (peroxisome)
   Genes: V3C99_017659
   Evidence: PMID 10884298, 12239217, 12543708, 15026425, 3741411, 6884990

7. Bile Acid Coenzyme A: Amino Acid N-Acyltransferase, EC 2.3.1.65
   choloyl-CoA + glycine → CoA + glycocholate  (peroxisome)
   Genes: V3C99_017659

8. MAR01659
   ATP [cytosol] + choloyl-CoA [cytosol] + H2O [cytosol] → ADP [cytosol] + choloyl-CoA [peroxisome] + H+ [cytosol] + Pi [cytosol]
   Genes: V3C99_002769 or V3C99_004355 or V3C99_006806 or V3C99_010006 or V3C99_015025
   Evidence: PMID 18619829, 6469982

9. choloyl-CoA hydrolase, EC 3.1.2.27
   choloyl-CoA + H2O → cholate + CoA + H+  (cytosol)
   Genes: V3C99_013654 or V3C99_015552
   Evidence: PMID 10884298

10. 3-dehydrocholic acid formation, EC 1.14.13.97
   cholate + H+ + NADPH + O2 → 2 H2O + NADP+ + 3-Dehydrocholic acid; 3oxo-7alpha,12alpha-Dihydroxy-5beta-cholan-24-oic acid  (cytosol)
   Genes: V3C99_008127
   Evidence: PMID 15708356, 17263554

11. UDP-Glucuronosyltransferase (UGT) cytosolic (cholic acid), EC 2.4.1.17
   cholate + UDP-glucuronate → UDP + Cholic acid-24glucuronide, CA-24G  (cytosol)
   Genes: V3C99_007068 or V3C99_007540
   Evidence: PMID 10529008, 8244999, 21995321, 23756265

12. Choloyl-CoA:glycine N-choloyltransferase, EC 2.3.1.65
   choloyl-CoA + glycine → CoA + glycocholate  (cytosol)
   Genes: V3C99_017659
   Evidence: PMID 10884298, 12239217, 12543708, 15026425, 3741411, 6884990

13. 3alpha,7alpha-dihydroxy-5beta-cholestanoyl-CoA 25-epimerase, EC 5.1.99.4
   25(R)DHCA-CoA ⇌ 25(S)DHCA-CoA  (peroxisome)
   Genes: V3C99_007607
   Evidence: PMID 7649182, 11060344, 10655068

14. Propanoyl-CoA:acetyl-CoA C-acyltransferase, EC 2.3.1.176, 2.3.1.154
   3alpha,7alpha-dihydroxy-24-oxo-5beta-cholestanoyl coa + CoA → chenodeoxycholoyl-CoA + propanoyl-CoA  (peroxisome)
   Genes: V3C99_013429 or V3C99_015297
   Evidence: PMID 1703300, 10706581

15. chenodeoxycholoyl-CoA hydrolase, EC 3.1.2.2
   chenodeoxycholoyl-CoA + H2O → chenodiol + CoA + H+  (peroxisome)
   Genes: V3C99_017659
   Evidence: PMID 11673457, 11454857, 10944470, 10817395

16. 3alpha,7alpha-dihydroxy-5beta-cholanoyl-CoA:taurine N-choloyltransferase, EC 2.3.1.65
   chenodeoxycholoyl-CoA + taurine → CoA + taurochenodeoxycholate  (peroxisome)
   Genes: V3C99_017659
   Evidence: PMID 12810727, 6884990

17. Bile Acid Coenzyme A: Amino Acid N-Acyltransferase, EC 2.3.1.65
   chenodeoxycholoyl-CoA + glycine → CoA + glycochenodeoxycholate  (peroxisome)
   Genes: V3C99_017659

18. MAR01740, EC 1.3.1.3
   4-cholesten-7alpha,12alpha,24(S)-triol-3-one + H+ + NADPH → 5beta-cholestan-7alpha,12alpha,24(S)-triol-3-one + NADP+  (cytosol)
   Genes: V3C99_000626 or V3C99_006736 or V3C99_007720
   Evidence: PMID 7508385

19. MAR01741, EC 1.3.1.3
   4-cholesten-7alpha,24(S)-diol-3-one + H+ + NADPH → 5beta-cholestan-7alpha,24(S)-diol-3-one + NADP+  (cytosol)
   Genes: V3C99_000626 or V3C99_006736 or V3C99_007720
   Evidence: PMID 7508385

20. MAR01760, EC 5.1.99.4
   25(R)TetraHCA-CoA → (24R,25R)3alpha,7alpha,12alpha,24-tetrahydroxy-5beta-cholestanoyl-CoA  (peroxisome)
   Genes: V3C99_007607
   Evidence: PMID 7649182, 11060344, 10655068

21. MAR01761, EC 5.1.99.4
   3,7,24THCA-CoA → (24R,25R)3alpha,7alpha,24-trihydroxy-5beta-cholestanoyl-CoA  (peroxisome)
   Genes: V3C99_007607
   Evidence: PMID 7649182, 11060344, 10655068

22. MAR01768, EC 1.3.1.3
   4-cholesten-7alpha,12alpha,27-triol-3-one + H+ + NADPH → 5beta-cholestan-7alpha,12alpha,27-triol-3-one + NADP+  (cytosol)
   Genes: V3C99_000626 or V3C99_006736 or V3C99_007720
   Evidence: PMID 7508385

23. MAR01769, EC 1.3.1.3
   4-cholesten-7alpha,27-diol-3-one + H+ + NADPH → 5beta-cholestan-7alpha,27-diol-3-one + NADP+  (cytosol)
   Genes: V3C99_000626 or V3C99_006736 or V3C99_007720
   Evidence: PMID 7508385

24. MAR01787
   26-hydroxycholesterol + NAD+ → 7alpha-hydroxycholest-4-en-3-one + H+ + NADH  (endoplasmic reticulum)

25. MAR01810, EC 1.14.13.67
   5beta-cholestan-3alpha,7alpha,12alpha-triol + H+ + NADPH + O2 → 5beta-cholestane-3alpha,7alpha,12alpha,25-tetrol + H2O + NADP+  (endoplasmic reticulum)
   Genes: V3C99_008127
   Evidence: PMID 11454857, 9931427, 10706592

26. MAR01815, EC 1.14.13.67
   5beta-cholestane-3alpha,7alpha,12alpha,25-tetrol + H+ + NADPH + O2 → 5beta-cholestane-3alpha,7alpha,12alpha,23,25-pentol + H2O + NADP+  (endoplasmic reticulum)
   Genes: V3C99_008127
   Evidence: PMID 10706592, 11454857, 9931427

27. MAR01817, EC 1.14.13.67
   5beta-cholestane-3alpha,7alpha,12alpha,25-tetrol + H+ + NADPH + O2 → 5beta-cholestane-3alpha,7alpha,12alpha,24r,25-pentol + H2O + NADP+  (endoplasmic reticulum)
   Genes: V3C99_008127
   Evidence: PMID 11454857, 9931427, 10706592

28. MAR01819, EC 1.14.13.67
   5beta-cholestane-3alpha,7alpha,12alpha,25-tetrol + H+ + NADPH + O2 → 5beta-cholestane-3alpha,7alpha,12alpha,25,27-pentol + H2O + NADP+  (endoplasmic reticulum)
   Genes: V3C99_008127
   Evidence: PMID 11454857, 9931427, 10706592

29. MAR01813, EC 1.1.1.-
   3alpha,7alpha,12alpha,25-tetrahydroxy-5beta-cholestane-24-one + H+ + NADPH ⇌ 5beta-cholestane-3alpha,7alpha,12alpha,24s,25-pentol + NADP+  (endoplasmic reticulum)
   Genes: V3C99_000626 or V3C99_003719 or V3C99_003720 or V3C99_006736 or V3C99_007365 or V3C99_007366 or V3C99_007367 or V3C99_007720 or V3C99_007878 or V3C99_010602 or V3C99_013074 or V3C99_015227 or V3C99_015458 or V3C99_015840 or V3C99_019223
   Evidence: PMID 9931427, 10706592

30. Glycodeoxycholate amidohydrolase, EC 3.5.1.24
   3alpha,12alpha-dihydroxy-5beta-cholanate + glycine + H+ ⇌ glycodeoxycholate + H2O  (cytosol)

31. MAR01835, EC 2.3.1.65
   CoA + H+ + taurodeoxycholate ⇌ deoxycholoyl-CoA + taurine  (cytosol)
   Genes: V3C99_017659
   Evidence: PMID 11980911, 10884298

32. MAR10069
   deoxycholoyl-CoA + glycine → CoA + glycodeoxycholate  (cytosol)

33. Choloyl-CoA:glycine N-choloyltransferase, EC 2.3.1.65
   choloyl-CoA + taurine → CoA + taurocholate  (cytosol)
   Genes: V3C99_017659
   Evidence: PMID 10884298, 12239217, 12543708, 15026425, 3741411, 6884990

34. 3alpha,7alpha-dihydroxy-5beta-cholanoyl-CoA:taurine N-choloyltransferase, EC 2.3.1.65
   chenodeoxycholoyl-CoA + taurine → CoA + taurochenodeoxycholate  (cytosol)
   Genes: V3C99_017659
   Evidence: PMID 12810727, 6884990

35. Taurochenodeoxycholic acid 6alpha-hydroxylase, EC 1.14.13.97
   NADPH + O2 + taurochenodeoxycholate → H2O + NADP+ + Taurohyocholic acid; N-(3alpha,6alpha,7alpha-Trihydroxy-5beta-cholan-24-oyl)taurine  (cytosol)
   Genes: V3C99_008127
   Evidence: PMID 10216279, 17263554

36. MAR01841, EC 6.2.1.-, 2.3.1.65
   ATP + lithocholate + taurine → AMP + H+ + PPi + taurolithocholate  (cytosol)
   Genes: V3C99_017659
   Evidence: PMID 11980911

37. hypotaurine:NAD+ oxidoreductase, EC 1.8.1.3
   H+ + NADH + taurine → H2O + hypotaurine + NAD+  (cytosol)
   Evidence: PMID 13979247, 16680556, 7295801 Closed in the default model.

38. MAR08759
   2 hypotaurine + O2 → 2 taurine  (cytosol) Closed in the default model.

39. Formation of Tauroursodeoxycholate
   taurine + Ursodeoxycholyl Coenzyme A → CoA + tauroursodeoxycholate  (cytosol)
   Genes: V3C99_017659
   Evidence: PMID 11344576, 6631218

40. Transport of Bile Acid, Tauroursodeoxycholate, Active Transport
   ATP [cytosol] + H2O [cytosol] + tauroursodeoxycholate [cytosol] → ADP [cytosol] + H+ [cytosol] + Pi [cytosol] + tauroursodeoxycholate [extracellular]
   Genes: V3C99_006669 or V3C99_010198 or V3C99_017265
   Evidence: PMID 19498215

41. MAR10093
   taurine + alpha-muricholoyl-CoA → CoA + H+ + tauro-alpha-muricholic acid  (cytosol)
   Evidence: PMID 12810727, 6884990

42. MAR10096
   taurine + beta-muricholoyl-CoA → CoA + H+ + tauro-beta-muricholic acid  (cytosol)
   Evidence: PMID 12810727, 6884990

43. MAR10099
   taurine + omega-muricholoyl-CoA → CoA + H+ + tauro-omega-muricholic acid  (cytosol)
   Evidence: PMID 12810727, 6884990

44. MAR10107
   taurine + hyocholoyl-CoA → CoA + H+ + taurohyocholic acid  (cytosol)
   Evidence: PMID 12810727, 6884990

45. MAR10113
   taurine + dehydrocholoyl-CoA → CoA + H+ + taurodehydrocholic acid  (cytosol)
   Evidence: PMID 12810727, 6884990

46. MAR10123
   taurine + hyodeoxycholoyl-CoA → CoA + H+ + tauro-hyodeoxycholic acid  (cytosol)

47. MAR10130
   taurine + ursodeoxycholoyl-CoA → CoA + tauroursodeoxycholate  (cytosol)

48. MAR01837, EC 2.3.1.65
   CoA + H+ + taurodeoxycholate ⇌ deoxycholoyl-CoA + taurine  (peroxisome)
   Genes: V3C99_017659
   Evidence: PMID 11980911, 10884298

49. MAR01842, EC 6.2.1.-, 2.3.1.65
   ATP + lithocholate + taurine → AMP + H+ + PPi + taurolithocholate  (peroxisome)
   Genes: V3C99_017659
   Evidence: PMID 11980911

50. lithocholate,[reduced NADPH---hemoprotein reductase]:oxygen oxidoreductase (6alpha-hydroxylating), EC 1.14.13.97
   2 H+ + lithocholate + NADPH + O2 → H2O + hyodeoxycholate + NADP+  (cytosol)
   Genes: V3C99_008127

51. UDP-Glucuronosyltransferase (UGT) cytosolic (hyodeoxycholic acid), EC 2.4.1.17
   hyodeoxycholate + UDP-glucuronate → H+ + UDP + Hyodeoxycholic acid-24glucuronide, HDCA-24G  (cytosol)
   Genes: V3C99_007068 or V3C99_007540
   Evidence: PMID 10529008, 8244999, 21995321, 23756265

52. UDP-Glucuronosyltransferase (UGT) cytosolic (hyodeoxycholic acid), EC 2.4.1.17
   hyodeoxycholate + UDP-glucuronate → H+ + UDP + Hyodeoxycholic acid-6glucuronide, HDCA-6G  (cytosol)
   Genes: V3C99_007068 or V3C99_007540 or V3C99_012650 or V3C99_012940 or V3C99_012941
   Evidence: PMID 10529008, 8244999, 23756265

53. MAR10121, EC 6.2.1.7
   ATP + CoA + hyodeoxycholate → AMP + H+ + PPi + hyodeoxycholoyl-CoA  (cytosol)

54. MAR10122
   H2O + hyodeoxycholoyl-CoA → CoA + hyodeoxycholate  (cytosol)

55. MAR10124
   glycine + hyodeoxycholoyl-CoA → CoA + H+ + glycohyodeoxycholic acid  (cytosol)

56. MAR01844, EC 6.2.1.-, 2.3.1.65
   ATP + glycine + lithocholate → AMP + glycolithocholate + H+ + PPi  (cytosol)
   Genes: V3C99_017659
   Evidence: PMID 11980911

57. MAR01845, EC 6.2.1.-, 2.3.1.65
   ATP + glycine + lithocholate → AMP + glycolithocholate + H+ + PPi  (peroxisome)
   Genes: V3C99_017659
   Evidence: PMID 11980911

58. L-Cysteine:oxygen oxidoreductase, EC 1.13.11.20
   cysteine + O2 → 3-sulfinoalanine + 2 H+  (cytosol)
   Genes: V3C99_004669 or V3C99_012636
   Evidence: PMID 7524679

59. 3-sulfino-L-alanine carboxy-lyase, EC 4.1.1.15, 4.1.1.29
   3-sulfinoalanine + 2 H+ → CO2 + hypotaurine  (cytosol)
   Genes: V3C99_002357
   Evidence: PMID 1516767, 6128735, 6956856

60. MAR08063
   2 3-sulfinoalanine + 2 H+ + O2 → 2 L-cysteate  (cytosol)

61. 3-sulfo-L-alanine carboxy-lyase (taurine-forming), EC 4.1.1.15, 4.1.1.29
   H+ + L-cysteate → CO2 + taurine  (cytosol)
   Genes: V3C99_002357

62. MAR08064
   2 3-sulfinoalanine + 2 H+ + O2 → 2 L-cysteate  (mitochondria)

63. Alpha-Methylacyl Coenzyme A Racemase (Reductase), EC 5.1.99.4
   25(R)DHCA-CoA + 0.5 O2 → 3alpha,7alpha-dihydroxy-5beta-cholest-24-enoyl-CoA + H2O  (peroxisome)
   Genes: V3C99_007607

64. Peroxisomal Thiolase 2, EC 2.7.7.4
   7 3alpha,7alpha-dihydroxy-5beta-cholest-24-enoyl-CoA + 3 CO2 + 8 CoA + 2 H2O → 8 propanoyl-CoA + 7 Chenodeoxyglycocholoyl Coenzyme A  (peroxisome)
   Genes: V3C99_013429
   Evidence: PMID 1703300

65. Bile Acid Coenzyme A: Amino Acid N-Acyltransferase, EC 2.3.1.65
   glycine + Chenodeoxyglycocholoyl Coenzyme A → CoA + glycochenodeoxycholate  (peroxisome)
   Genes: V3C99_017659

66. Alpha-Methylacyl Coenzyme A Racemase (Reductase), EC 5.1.99.4
   25(R)DHCA-CoA + 0.5 O2 → H2O + 3alpha,7alpha-dihydroxy-5beta-cholest-24-enoyl-CoA  (endoplasmic reticulum)
   Genes: V3C99_007607

67. Alpha-Methylacyl Coenzyme A Racemase, EC 5.1.99.4
   25(R)THCA-CoA → 25(S)THCA-CoA  (endoplasmic reticulum)
   Genes: V3C99_007607

68. Steroid Delta-Isomerase, EC 5.3.3.1
   NAD+ + 7alpha-hydroxycholesterol ⇌ 7alpha-hydroxycholest-4-en-3-one + H+ + NADH  (cytosol)
   Evidence: PMID 10599696, 11067870, 11454857, 1401999

69. 7alpha-Hydroxy-5beta-cholestan-3-one:NADP+ delta4-oxidoreductase, EC 1.3.1.3, 1.3.99.6
   7alpha-hydroxycholest-4-en-3-one + H+ + NADPH → 7alpha-hydroxy-5beta-cholestan-3-one + NADP+  (cytosol)
   Genes: V3C99_000626 or V3C99_006736 or V3C99_007720
   Evidence: PMID 7508385

70. Quinine 3-Monooxygenase, EC 1.14.13.67
   5beta-cholestan-3alpha,7alpha,12alpha-triol + H+ + NADPH + O2 → H2O + NADP+ + 5beta-cholestane-3alpha,7alpha,12alpha,25-tetrol  (cytosol)
   Evidence: PMID 10706592, 11454857, 9931427

71. Quinine 3-Monooxygenase, EC 1.14.13.67
   H+ + NADPH + O2 + 5beta-cholestane-3alpha,7alpha,12alpha,25-tetrol → H2O + NADP+ + 5beta-cholestane-3alpha,7alpha,12alpha,23,25-pentol  (cytosol)
   Evidence: PMID 10706592, 11454857, 9931427

72. Quinine 3-Monooxygenase, EC 1.14.13.67
   H+ + NADPH + O2 + 5beta-cholestane-3alpha,7alpha,12alpha,25-tetrol → H2O + NADP+ + 5beta-cholestane-3alpha,7alpha,12alpha,24r,25-pentol  (cytosol)
   Evidence: PMID 10706592, 11454857, 9931427

73. Quinine 3-Monooxygenase, EC 1.14.13.67
   H+ + NADPH + O2 + 5beta-cholestane-3alpha,7alpha,12alpha,25-tetrol → H2O + NADP+ + 5beta-cholestane-3alpha,7alpha,12alpha,25,27-pentol  (cytosol)
   Evidence: PMID 10706592, 11454857, 9931427

74. 3Alpha-Hydroxysteroid 3-Dehydrogenase (Si-Specific), EC 1.1.1.50
   5beta-cholestane-3alpha,7alpha-diol + 2 NADP+ ⇌ 2 H+ + 2 NADPH + 7alpha-hydroxycholest-4-en-3-one  (mitochondria)
   Evidence: PMID 11454857

75. MAR03259, EC 3.5.1.14
   26-hydroxycholesterol + NAD+ ⇌ H+ + NADH + 7alpha-hydroxycholest-4-en-3-one  (mitochondria)

76. MAR02935, EC 1.1.1.1
   5beta-cholestane-3alpha,7alpha-diol + H+ + NADPH + O2 → H2O + NADP+ + 5beta-cholestane-3alpha,7alpha,27-triol  (cytosol)
   Evidence: PMID 11454857

77. MAR02883, EC 1.5.3.11
   NAD+ + 5beta-cholestane-3alpha,7alpha,27-triol ⇌ 3alpha,7alpha-dihydroxy-5beta-cholestan-26-al + H+ + NADH  (cytosol)
   Evidence: PMID 9660774

78. MAR01684, EC 1.1.1.1
   3alpha,7alpha-dihydroxy-5beta-cholestan-26-al + H+ + NADH ⇌ 5beta-cholestane-3alpha,7alpha,26-triol + NAD+  (cytosol)
   Genes: V3C99_015227 or V3C99_016776
   Evidence: PMID 5487878, 6338006, 6379302

79. 3alpha,7alpha-Dihydroxy-5beta-cholestan-26-al:NAD+ oxidoreductase, EC 1.2.1.3
   3alpha,7alpha-dihydroxy-5beta-cholestan-26-al + H2O + NAD+ ⇌ 3alpha,7alpha-dihydroxy-5beta-cholestanate + 2 H+ + NADH  (cytosol)
   Genes: V3C99_001141 or V3C99_001712 or V3C99_013685 or V3C99_013686
   Evidence: PMID 11182138, 8155713, 9538213

80. MAR02889, EC 5.3.3.8
   3alpha,7alpha-dihydroxy-5beta-cholestan-26-al + H2O + NADP+ ⇌ 3alpha,7alpha-dihydroxy-5beta-cholestanate + 2 H+ + NADPH  (cytosol)
   Evidence: PMID 9660774

81. MAR02936, EC 5.3.3.1
   26-hydroxycholesterol + NADP+ ⇌ H+ + NADPH + 3beta-hydroxy-5-cholestenal  (cytosol)
   Evidence: PMID 9660774

82. MAR02939, EC 1.14.13.67
   H2O + NADP+ + 3beta-hydroxy-5-cholestenal ⇌ 2 H+ + NADPH + 3beta-hydroxy-5-cholestene-27-oate  (cytosol)
   Evidence: PMID 9660774

83. MAR02937
   H+ + NADPH + O2 + 3beta-hydroxy-5-cholestene-27-oate → H2O + NADP+ + 3beta,7alpha-dihydroxy-5-cholestenoate  (cytosol)
   Evidence: PMID 9660774

84. MAR02938
   NADP+ + 3beta,7alpha-dihydroxy-5-cholestenoate ⇌ H+ + NADPH + 7alpha-hydroxy-3-oxo-4-cholestenoic acid  (cytosol)
   Evidence: PMID 9660774

85. Propionyl Coenzyme A C2-Trimethyltridecanoyltransferase, EC 2.3.1.154
   25(R)DHCA-CoA + CoA + O2 → chenodeoxycholoyl-CoA + H2O + propanoyl-CoA  (cytosol)
   Evidence: PMID 10706581

86. chenodeoxycholoyl-CoA hydrolase, EC 3.1.2.2
   chenodeoxycholoyl-CoA + H2O → chenodiol + CoA + H+  (cytosol)
   Genes: V3C99_017659
   Evidence: PMID 11673457, 11454857, 10944470, 10817395

87. Formation of 7-Ketolithocholate
   chenodiol + H+ + NADPH + O2 → 2 H2O + NADP+ + 7-Ketolithocholate  (cytosol)
   Evidence: PMID 11344576, 6631218

88. Formation of Ursodeoxycholate
   H+ + NADPH + 7-Ketolithocholate → NADP+ + ursodeoxycholate  (cytosol)
   Evidence: PMID 11344576, 6631218

89. Formation of Ursodeoxycholyl Coa
   ATP + CoA + ursodeoxycholate → AMP + PPi + Ursodeoxycholyl Coenzyme A  (cytosol)
   Evidence: PMID 11344576, 6631218

90. Formation of Glycoursodeoxycholate
   glycine + Ursodeoxycholyl Coenzyme A → CoA + glycoursodeoxycholate  (cytosol)
   Genes: V3C99_017659
   Evidence: PMID 11344576, 6631218

91. Transport of Bile Acid, Glycoursodeoxycholate, Active Transport
   ATP [cytosol] + glycoursodeoxycholate [cytosol] + H2O [cytosol] → ADP [cytosol] + glycoursodeoxycholate [extracellular] + H+ [cytosol] + Pi [cytosol]
   Genes: V3C99_006669 or V3C99_010198 or V3C99_017265
   Evidence: PMID 19498215

92. MAR10128
   ATP + CoA + ursodeoxycholate → AMP + PPi + ursodeoxycholoyl-CoA  (cytosol)

93. MAR10129
   H2O + ursodeoxycholoyl-CoA → CoA + H+ + ursodeoxycholate  (cytosol)

94. MAR10131
   glycine + ursodeoxycholoyl-CoA → CoA + glycoursodeoxycholate  (cytosol)

95. 3-dehydro-chenodehydroxycholic acid formation, EC 1.14.13.97
   chenodiol + H+ + NADPH + O2 → 2 H2O + NADP+ + 3-Dehydrochenodeoxychollyc acid; 7oxo-3alpha-hydroxy-5beta-cholan-24-oic acid  (cytosol)
   Genes: V3C99_008127
   Evidence: PMID 15708356, 17263554

96. UDP-Glucuronosyltransferase (UGT) cytosolic (chenodeoxycholic acid), EC 2.4.1.17
   chenodiol + UDP-glucuronate → UDP + Chenodeoxycholic acid-24glucuronide, CDCA-24G  (cytosol)
   Genes: V3C99_007068 or V3C99_007540
   Evidence: PMID 17058234, 23756265, 25210150

97. UDP-Glucuronosyltransferase (UGT) cytosolic (chenodeoxycholic acid), EC 2.4.1.17
   chenodiol + UDP-glucuronate → UDP + Chenodeoxycholic acid-3glucuronide, CDCA-3G  (cytosol)
   Genes: V3C99_007068 or V3C99_007540 or V3C99_012650 or V3C99_012940 or V3C99_012941
   Evidence: PMID 17058234, 23756265, 25210150, 16749861, 10529008

98. Chenodeoxycholic acid 6alpha-hydroxylase, EC 1.14.13.97
   chenodiol + H+ + NADPH + O2 → H2O + NADP+ + Hyocholic acid; gamma-Muricholate  (cytosol)
   Genes: V3C99_008127
   Evidence: PMID 10216279, 17263554

99. UDP-Glucuronosyltransferase (UGT) cytosolic (hyocholic acid), EC 2.4.1.17
   UDP-glucuronate + Hyocholic acid; gamma-Muricholate → UDP + Hyocholic acid-24glucuronide, HCA-24G  (cytosol)
   Genes: V3C99_007068 or V3C99_007540 or V3C99_012650 or V3C99_012940 or V3C99_012941
   Evidence: PMID 10529008, 8244999, 21995321, 23756265

100. UDP-Glucuronosyltransferase (UGT) cytosolic (hyocholic acid), EC 2.4.1.17
   UDP-glucuronate + Hyocholic acid; gamma-Muricholate → UDP + Hyocholic acid-6glucuronide, HCA-6G  (cytosol)
   Genes: V3C99_012650 or V3C99_012940 or V3C99_012941
   Evidence: PMID 10529008, 8244999, 23756265

101. 3alpha,7alpha-dihydroxy-5beta-cholanoyl-CoA:glycine N-choloyltransferase, EC 2.3.1.65
   chenodeoxycholoyl-CoA + glycine → CoA + glycochenodeoxycholate  (cytosol)
   Genes: V3C99_017659
   Evidence: PMID 12810727, 6884990

102. Propionyl Coenzyme A C2-Trimethyltridecanoyltransferase, EC 2.3.1.154
   CoA + O2 + 25(R)DHCA-CoA ⇌ H2O + propanoyl-CoA + chenodeoxycholoyl-CoA  (mitochondria)
   Genes: V3C99_013429
   Evidence: PMID 10706581

103. Palmitoyl Coenzyme A Hydrolase, EC 3.1.2.2
   H2O + chenodeoxycholoyl-CoA ⇌ CoA + H+ + chenodiol  (mitochondria)
   Genes: V3C99_017659
   Evidence: PMID 10817395, 10944470, 11454857, 11673457

104. MAR03799, EC 3.1.2.2
   H2O + propanoyl-CoA → CoA + H+ + propanoate  (mitochondria)
   Genes: V3C99_017659
   Evidence: PMID 11013297

105. Propionyl Coenzyme A C2-Trimethyltridecanoyltransferase, EC 2.3.1.154
   25(R)DHCA-CoA + CoA + O2 → chenodeoxycholoyl-CoA + H2O + propanoyl-CoA  (peroxisome)
   Genes: V3C99_013429
   Evidence: PMID 10706581

106. MAR03216, EC 2.1.1.13
   cholest-5-ene-3beta,7alpha,27-triol + H+ + 2 NADPH + 2 O2 → 3 H2O + 2 NADP+ + 3beta,7alpha-dihydroxy-5-cholestenoate  (cytosol)
   Evidence: PMID 9660774

107. MAR03217, EC 1.11.1.7
   NADP+ + 5beta-cholestane-3alpha,7alpha,12alpha,24s,25-pentol ⇌ H+ + NADPH + 3alpha,7alpha,12alpha,25-tetrahydroxy-5beta-cholestane-24-one  (cytosol)
   Evidence: PMID 10706592, 9931427

108. MAR03766
   5beta-cholestane-3alpha,7alpha,12alpha,26-tetrol + H+ + NADPH + O2 → 5beta-cholestane-3alpha,7alpha,12alpha,27,27-pentaol + H2O + NADP+  (cytosol)
   Evidence: PMID 9210654, 9660774

109. MAR03774
   5beta-cholestane-3alpha,7alpha,12alpha,27,27-pentaol ⇌ H2O + 3alpha,7alpha,12alpha-trihydroxy-5beta-cholestan-27-al  (cytosol)
   Evidence: PMID 9210654, 9660774

110. MAR03210
   H2O + NADP+ + 3alpha,7alpha,12alpha-trihydroxy-5beta-cholestan-27-al ⇌ 3alpha,7alpha,12alpha-trihydroxy-5beta-cholestanate + 2 H+ + NADPH  (cytosol)
   Evidence: PMID 9210654, 9660774

111. Aldehyde Dehydrogenase (NAD+), EC 1.2.1.3
   3alpha,7alpha,12alpha-trihydroxy-5beta-cholestanate + 2 H+ + NADH ⇌ H2O + NAD+ + 3alpha,7alpha,12alpha-trihydroxy-5beta-cholestan-27-al  (cytosol)
   Genes: V3C99_001141
   Evidence: PMID 1591235

112. Aldehyde Dehydrogenase (NAD+), EC 1.2.1.3
   3alpha,7alpha,12alpha-trihydroxy-5beta-cholestanate + 2 H+ + NADH → 3alpha,7alpha,12alpha-trihydroxy-5beta-cholestan-27-al + H2O + NAD+  (mitochondria)
   Genes: V3C99_001712 or V3C99_013685 or V3C99_013686
   Evidence: PMID 1591235

113. 3-dehydro-deoxycholic acid formation, EC 1.14.13.97
   3alpha,12alpha-dihydroxy-5beta-cholanate + H+ + NADPH + O2 → 2 H2O + NADP+ + 3-dehydro-Deoxycholate  (cytosol)
   Genes: V3C99_008127
   Evidence: PMID 15708356, 17263554

114. 3-dehydro-lithocholic acid formation, EC 1.14.13.97
   H+ + lithocholate + NADPH + O2 → 2 H2O + NADP+ + 3-dehydro-Lithocholate  (cytosol)
   Genes: V3C99_008127
   Evidence: PMID 15708356, 17263554

115. UDP-Glucuronosyltransferase (UGT) (cholic acid), EC 2.4.1.17
   cholate + UDP-glucuronate → UDP + Cholic acid-24glucuronide, CA-24G  (endoplasmic reticulum)
   Genes: V3C99_007068 or V3C99_007540
   Evidence: PMID 10529008, 8244999, 21995321, 23756265

116. UDP-Glucuronosyltransferase (UGT) (chenodeoxycholic acid), EC 2.4.1.17
   chenodiol + UDP-glucuronate → UDP + Chenodeoxycholic acid-24glucuronide, CDCA-24G  (endoplasmic reticulum)
   Genes: V3C99_007068 or V3C99_007540
   Evidence: PMID 17058234, 23756265, 25210150

117. UDP-Glucuronosyltransferase (UGT) ER (chenodeoxycholic acid), EC 2.4.1.17
   chenodiol + UDP-glucuronate → UDP + Chenodeoxycholic acid-3glucuronide, CDCA-3G  (endoplasmic reticulum)
   Genes: V3C99_007068 or V3C99_007540 or V3C99_012650 or V3C99_012940 or V3C99_012941
   Evidence: PMID 17058234, 23756265, 25210150, 16749861, 10529008

118. UDP-Glucuronosyltransferase (UGT) cytosolic (deoxycholic acid), EC 2.4.1.17
   3alpha,12alpha-dihydroxy-5beta-cholanate + UDP-glucuronate → UDP + Deoxycholic acid-24glucuronide, CDA-24G  (cytosol)
   Genes: V3C99_007068 or V3C99_007540 or V3C99_012650 or V3C99_012940 or V3C99_012941
   Evidence: PMID 23756265, 21995321

119. UDP-Glucuronosyltransferase (UGT) ER (deoxycholic acid), EC 2.4.1.17
   3alpha,12alpha-dihydroxy-5beta-cholanate + UDP-glucuronate → UDP + Deoxycholic acid-24glucuronide, CDA-24G  (endoplasmic reticulum)
   Genes: V3C99_007068 or V3C99_007540 or V3C99_012650 or V3C99_012940 or V3C99_012941
   Evidence: PMID 23756265, 21995321

120. UDP-Glucuronosyltransferase (UGT) cytosolic (deoxycholic acid), EC 2.4.1.17
   3alpha,12alpha-dihydroxy-5beta-cholanate + UDP-glucuronate → UDP + Deoxycholic acid-3glucuronide, CDA-3G  (cytosol)
   Genes: V3C99_007068 or V3C99_007540 or V3C99_012650 or V3C99_012940 or V3C99_012941
   Evidence: PMID 23756265, 21995321

121. UDP-Glucuronosyltransferase (UGT) ER (deoxycholic acid), EC 2.4.1.17
   3alpha,12alpha-dihydroxy-5beta-cholanate + UDP-glucuronate → UDP + Deoxycholic acid-3glucuronide, CDA-3G  (endoplasmic reticulum)
   Genes: V3C99_007068 or V3C99_007540 or V3C99_012650 or V3C99_012940 or V3C99_012941
   Evidence: PMID 23756265, 21995321

122. UDP-Glucuronosyltransferase (UGT) (hyocholic acid), EC 2.4.1.17
   UDP-glucuronate + Hyocholic acid; gamma-Muricholate → UDP + Hyocholic acid-24glucuronide, HCA-24G  (endoplasmic reticulum)
   Genes: V3C99_007068 or V3C99_007540 or V3C99_012650 or V3C99_012940 or V3C99_012941
   Evidence: PMID 10529008, 8244999, 21995321, 23756265

123. UDP-Glucuronosyltransferase (UGT) ER (hyocholic acid), EC 2.4.1.17
   UDP-glucuronate + Hyocholic acid; gamma-Muricholate → UDP + Hyocholic acid-6glucuronide, HCA-6G  (endoplasmic reticulum)
   Genes: V3C99_012650 or V3C99_012940 or V3C99_012941
   Evidence: PMID 10529008, 8244999, 23756265

124. UDP-Glucuronosyltransferase (UGT) (hyodeoxycholic acid), EC 2.4.1.17
   UDP-glucuronate + hyodeoxycholate → H+ + UDP + Hyodeoxycholic acid-24glucuronide, HDCA-24G  (endoplasmic reticulum)
   Genes: V3C99_007068 or V3C99_007540
   Evidence: PMID 10529008, 8244999, 21995321, 23756265

125. UDP-Glucuronosyltransferase (UGT) ER (hyodeoxycholic acid), EC 2.4.1.17
   UDP-glucuronate + hyodeoxycholate → H+ + UDP + Hyodeoxycholic acid-6glucuronide, HDCA-6G  (endoplasmic reticulum)
   Genes: V3C99_007068 or V3C99_007540 or V3C99_012650 or V3C99_012940 or V3C99_012941
   Evidence: PMID 10529008, 8244999, 23756265

126. UDP-Glucuronosyltransferase (UGT) cytosolic (lithocholic acid), EC 2.4.1.17
   lithocholate + UDP-glucuronate → UDP + Lithocholic acid-24glucuronide, CDCA-24G  (cytosol)
   Genes: V3C99_007068 or V3C99_007540 or V3C99_012650 or V3C99_012940 or V3C99_012941
   Evidence: PMID 17058234, 23756265, 25210150

127. UDP-Glucuronosyltransferase (UGT) ER (lithocholic acid), EC 2.4.1.17
   lithocholate + UDP-glucuronate → UDP + Lithocholic acid-24glucuronide, CDCA-24G  (endoplasmic reticulum)
   Genes: V3C99_007068 or V3C99_007540 or V3C99_012650 or V3C99_012940 or V3C99_012941
   Evidence: PMID 17058234, 23756265, 25210150

128. UDP-Glucuronosyltransferase (UGT) cytosolic (lithocholic acid), EC 2.4.1.17
   lithocholate + UDP-glucuronate → UDP + Lithocholic acid-3glucuronide, CDCA-3G  (cytosol)
   Genes: V3C99_007068 or V3C99_007540 or V3C99_012650 or V3C99_012940 or V3C99_012941
   Evidence: PMID 17058234, 23756265, 25210150, 16749861, 10529008, 21995321

129. UDP-Glucuronosyltransferase (UGT) ER (lithocholic acid), EC 2.4.1.17
   lithocholate + UDP-glucuronate → UDP + Lithocholic acid-3glucuronide, CDCA-3G  (endoplasmic reticulum)
   Genes: V3C99_007068 or V3C99_007540 or V3C99_012650 or V3C99_012940 or V3C99_012941
   Evidence: PMID 17058234, 23756265, 25210150, 16749861, 10529008, 21995321

130. MAR10080
   ATP + CoA + alpha-muricholic acid → AMP + PPi + alpha-muricholoyl-CoA  (cytosol)
   Evidence: PMID 17404808, 19498215

131. MAR10092
   H2O + alpha-muricholoyl-CoA → CoA + H+ + alpha-muricholic acid  (cytosol)
   Evidence: PMID 12810727, 6884990

132. MAR10094, EC 6.2.1.7
   ATP + CoA + beta-muricholic acid → AMP + PPi + beta-muricholoyl-CoA  (cytosol)
   Evidence: PMID 12810727, 6884990

133. MAR10095
   H2O + beta-muricholoyl-CoA → CoA + H+ + beta-muricholic acid  (cytosol)
   Evidence: PMID 12810727, 6884990

134. MAR10097, EC 6.2.1.7
   ATP + CoA + omega-muricholic acid → AMP + PPi + omega-muricholoyl-CoA  (cytosol)
   Evidence: PMID 12810727, 6884990

135. MAR10098
   H2O + omega-muricholoyl-CoA → CoA + H+ + omega-muricholic acid  (cytosol)
   Evidence: PMID 12810727, 6884990

136. MAR10105, EC 6.2.1.7
   ATP + CoA + hyocholic acid → AMP + PPi + hyocholoyl-CoA  (cytosol)
   Evidence: PMID 12810727, 6884990

137. MAR10106
   H2O + hyocholoyl-CoA → CoA + H+ + hyocholic acid  (cytosol)
   Evidence: PMID 12810727, 6884990

138. MAR10108
   glycine + hyocholoyl-CoA → CoA + H+ + glycohyocholic acid  (cytosol)
   Evidence: PMID 12810727, 6884990

139. MAR10111, EC 6.2.1.7
   ATP + CoA + dehydrocholic acid → AMP + PPi + dehydrocholoyl-CoA  (cytosol)
   Evidence: PMID 12810727, 6884990

140. MAR10112
   H2O + dehydrocholoyl-CoA → CoA + H+ + dehydrocholic acid  (cytosol)
   Evidence: PMID 12810727, 6884990

141. MAR10114
   glycine + dehydrocholoyl-CoA → CoA + H+ + glycodehydrocholic acid  (cytosol)
   Evidence: PMID 12810727, 6884990

Genes: V3C99_000626, V3C99_006736, V3C99_007720, V3C99_007607, V3C99_004769, V3C99_013429, V3C99_015297, V3C99_002769, V3C99_004355, V3C99_006806, V3C99_010006, V3C99_015025, V3C99_013654, V3C99_015552, V3C99_017659, V3C99_015227, V3C99_016776, V3C99_001141, V3C99_001712, V3C99_013685, V3C99_013686, V3C99_008127, V3C99_003719, V3C99_003720, V3C99_007365, V3C99_007366, V3C99_007367, V3C99_007878, V3C99_010602, V3C99_013074, V3C99_015458, V3C99_015840, V3C99_019223, V3C99_004669, V3C99_012636, V3C99_002357, V3C99_006669, V3C99_010198, V3C99_017265, V3C99_007068, V3C99_007540, V3C99_012650, V3C99_012940, V3C99_012941